Organism: Cronobacter sakazakii (strain ATCC BAA-894) (Enterobacter sakazakii)

Sub-pathway: protein N(6)-(lipoyl)lysine from octanoyl-[acyl-carrier-protein]
Step 2 of 2: Lipoyl synthase, gene lipA (ESA_02700), UniProt A7MNP9, EC 2.8.1.8
  [[Fe-S] cluster scaffold protein carrying a second [4Fe-4S](2+) cluster] + N(6)-octanoyl-L-lysyl-[protein] + 2 oxidized [2Fe-2S]-[ferredoxin] + 2 S-adenosyl-L-methionine + 4 H(+) = [[Fe-S] cluster scaffold protein] + N(6)-[(R)-dihydrolipoyl]-L-lysyl-[protein] + 4 Fe(3+) + 2 hydrogen sulfide + 2 5'-deoxyadenosine + 2 L-methionine + 2 reduced [2Fe-2S]-[ferredoxin] [RHEA:16585]
  Cofactors: [4Fe-4S] cluster
  Location: Cytoplasm
  Function: Catalyzes the radical-mediated insertion of two sulfur atoms into the C-6 and C-8 positions of the octanoyl moiety bound to the lipoyl domains of lipoate-dependent enzymes, thereby converting the octanoylated domains into lipoylated derivatives.
  Evidence for the pathway: by sequence model

Pathway: protein lipoylation via endogenous pathway (protein modification) in Cronobacter sakazakii (strain ATCC BAA-894) (Enterobacter sakazakii).
